diglucosyl diacylglycerol synthase (1,6-linking)
EC 2.4.1.315
Class: Transferases > Glycosyltransferases > Hexosyltransferases
Systematic name: UDP-alpha-D-glucose:1,2-diacyl-3-O-(beta-D-glucopyranosyl)-sn-glycerol 6-glucosyltransferase
Also called: monoglucosyl diacylglycerol (1->6) glucosyltransferase; MGlcDAG (1->6) glucosyltransferase; DGlcDAG synthase (ambiguous); UGT106B1; ypfP (gene name)

## Reaction
- (1) UDP-alpha-D-glucose + 1,2-diacyl-3-O-(beta-D-glucopyranosyl)-sn-glycerol = 1,2-diacyl-3-O-[beta-D-glucopyranosyl-(1->6)-O-beta-D-glucopyranosyl]-sn-glycerol + UDP
- (2) UDP-alpha-D-glucose + 1,2-diacyl-3-O-[beta-D-glucopyranosyl-(1->6)-O-beta-D-glucopyranosyl]-sn-glycerol = 1,2-diacyl-3-O-[beta-D-glucopyranosyl-(1->6)-beta-D-glucopyranosyl-(1->6)-O-beta-D-glucopyranosyl]-sn-glycerol + UDP

## Reactions in KEGG
- UDP-glucose + 1,2-Diacyl-sn-glycerol <=> UDP + 3-D-Glucosyl-1,2-diacylglycerol (R02689)
- UDP-D-glucose + 1,2-Diacyl-sn-glycerol <=> UDP + beta-Glc-DAG (R12898)
- 3-D-Glucosyl-1,2-diacylglycerol + UDP-glucose <=> Diglucosyldiacylglycerol + UDP (R04377)
- UDP-D-glucose + beta-Glc-DAG <=> UDP + Glc2-DAG (R12899)
- Diglucosyldiacylglycerol + UDP-glucose <=> Triglucosyldiacylglycerol + UDP (R10807)

## Substrates
- UDP-alpha-D-glucose; 1,2-diacyl-3-O-(beta-D-glucopyranosyl)-sn-glycerol; 1,2-diacyl-3-O-[beta-D-glucopyranosyl-(1->6)-O-beta-D-glucopyranosyl]-sn-glycerol

## Products
- 1,2-diacyl-3-O-[beta-D-glucopyranosyl-(1->6)-O-beta-D-glucopyranosyl]-sn-glycerol; UDP; 1,2-diacyl-3-O-[beta-D-glucopyranosyl-(1->6)-beta-D-glucopyranosyl-(1->6)-O-beta-D-glucopyranosyl]-sn-glycerol

## Pathways
- Teichoic acid biosynthesis (map00552)
- Glycerolipid metabolism (map00561)
- Metabolic pathways (map01100)

## Comment
- The enzyme is found in several bacterial species. The enzyme from Bacillus subtilis is specific for glucose [1]. The enzyme from Mycoplasma genitalium can incoporate galactose with similar efficiency, but forms mainly 1,2-diacyl-diglucopyranosyl-sn-glycerol in vivo [3]. The enzyme from Staphylococcus aureus can also form glucosyl-glycero-3-phospho-(1'-sn-glycerol) [2].

## Orthologs
- processive 1,2-diacylglycerol beta-glycosyltransferase (K19004)
- processive 1,2-diacylglycerol beta-glucosyltransferase (ugtP, K03429)

## History
- EC 2.4.1.315 created 2014

## References
- Jorasch P et al. A UDP glucosyltransferase from Bacillus subtilis successively transfers up to four glucose residues to 1,2-diacylglycerol: expression of ypfP in Escherichia coli and structural analysis of its reaction products. Mol Microbiol 29:419-30 (1998) PMID:9720862
- Jorasch P et al. Novel processive and nonprocessive glycosyltransferases from Staphylococcus aureus and Arabidopsis thaliana synthesize glycoglycerolipids, glycophospholipids, glycosphingolipids and glycosylsterols. Eur J Biochem 267:3770-83 (2000) PMID:10848996
- Andres E et al. Expression and characterization of a Mycoplasma genitalium glycosyltransferase in membrane glycolipid biosynthesis: potential target against mycoplasma infections. J Biol Chem 286:35367-79 (2011) PMID:21835921
